Reaction: Avermectin B2a aglycone + dTDP-L-oleandrose <=> Avermectin B2a monosaccharide + dTDP
KEGG reaction R06484

## Equation
Avermectin B2a aglycone + dTDP-L-oleandrose <=> Avermectin B2a monosaccharide + dTDP

## Compounds
  dTDP (C00363, C10H16N2O11P2)
  dTDP-L-oleandrose (C11921, C17H28N2O14P2)
  Avermectin B2a aglycone (C11971, C34H50O9)
  Avermectin B2a monosaccharide (C11973, C41H62O12)

## Substrate-product pairs
  dTDP / dTDP-L-oleandrose (RC00005)
  Avermectin B2a aglycone / Avermectin B2a monosaccharide (RC00049)

## Pathways
  Biosynthesis of 12-, 14- and 16-membered macrolides (map00522)

## Enzymes
  (EC 2.4.1.-)

## Orthologs
  dTDP-L-oleandrosyltransferase (aveBI, K14375)

## Comment
  glycosyl transferase,AveB1
